# IL25
Organism: Homo sapiens

Complexes listed under this subunit:
- Interleukin-25 complex: IL25 x2 [ComplexPortal; PMID 38045694, 33485651, 31745337, 28254169, 14755292, 30738055]